Curated chemical-gene interactions, Comparative Toxicogenomics Database
Organism: Cavia

The compound results in increased expression of mRNA:
- ACAN, COL2A1 (PMID 11852233)

Compound: ascorbate-2-phosphate (MeSH C011669)
